EC 1.16.1.5: aquacobalamin reductase (NADPH) (BRENDA)
Reaction: 2 cob(II)alamin + NADP+ + 2 H2O = 2 aquacob(III)alamin + NADPH + H+
Class: Oxidoreductases > Oxidizing metal ions > With NAD+ or NADP+ as acceptor
Synonyms: aquacobalamin (reduced nicotinamide adenine dinucleotide phosphate) reductase, EC 1.6.99.11, More, NADPH-linked aquacobalamin reductase, NADPH:aquacob(III)alamin oxidoreductase, reductase, aquacobalamin (reduced nicotinamide adenine dinucleotide phosphate)